Compound: (R)-3-(4-Hydroxyphenyl)lactoyl-CoA
KEGG compound C22205

Properties
Formula: C30H44N7O19P3S
Exact mass: 931.1626
Mol weight: 931.69

Reactions
(R)-3-(4-Hydroxyphenyl)lactoyl-CoA <=> p-Coumaroyl-CoA + H2O (R12488, EC 4.2.1.175)
p-Coumaroyl-CoA + (R)-3-(4-Hydroxyphenyl)lactate <=> 4-Coumarate + (R)-3-(4-Hydroxyphenyl)lactoyl-CoA (R12492, EC 2.8.3.17)

Cross-references
PubChem: 405226396
